Curated chemical-gene interactions, Comparative Toxicogenomics Database
Organism: Cyprinus carpio

Interactions in context:
- [the compound results in increased abundance of Reactive Oxygen Species] which results in increased expression of BCL2 mRNA (PMID 24376844)
- [the compound results in increased abundance of Reactive Oxygen Species] which results in increased expression of MAPK8A mRNA (PMID 24376844)

Effects on cell and tissue processes:
- Acetylcysteine inhibits the reaction [[the compound results in increased abundance of Reactive Oxygen Species] which results in decreased microtubule cytoskeleton organization], in Liver, Hepatocytes (PMID 24376844)
- [the compound results in increased abundance of Reactive Oxygen Species] which results in decreased microtubule cytoskeleton organization, in Liver, Hepatocytes (PMID 24376844)
- [the compound results in increased abundance of Reactive Oxygen Species] which results in increased positive regulation of apoptotic process, in Liver, Hepatocytes (PMID 24376844)

Compound: cyanoginosin LR (MeSH C057862)
